Reactions and enzymes of one metabolic pathway
- purine nucleosidase (EC 3.2.2.1) [Arabidopsis thaliana NSH3]; uridine nucleosidase (EC 3.2.2.3) [Saccharomyces cerevisiae S288C URH1; Arabidopsis thaliana URH1, URH2]; adenosine nucleosidase (EC 3.2.2.7) [Arabidopsis thaliana NSH3, URH1]; ribosylpyrimidine nucleosidase (EC 3.2.2.8) [Escherichia coli K-12 rihB]: cytidine + H2O = D-ribose + cytosine
   note: natural substrates
   ids: KEGG R02137; MetaCyc RXN0-361; BRENDA BS214504
- cytosine deaminase (EC 3.5.4.1) [Saccharomyces cerevisiae S288C FCY1; Escherichia coli K-12 codA]; guanine deaminase (EC 3.5.4.3) [Homo sapiens GDA; Mus musculus Gda; Saccharomyces cerevisiae S288C GUD1; Escherichia coli K-12 guaD; Bacillus subtilis subsp. subtilis str. 168 guaD]: cytosine + H2O = uracil + NH3
   note: natural substrates
   ids: KEGG R00974; MetaCyc CYTDEAM-RXN; BRENDA BR22732
Gene names in square brackets are Swiss-Prot proteins with that EC number.

Pathway: pyrimidine ribonucleosides salvage III (MetaCyc pathway; reactions matched in BKMS-react)